Subunit: ACKR3
Organism: Homo sapiens

Complexes listed under this subunit:
ACKR3, CXCL12 [PDB; PDB:7sk5, PDB:7sk7, PDB:7sk3, PDB:7sk6, PDB:7sk4, PDB:7sk8]